Regulator: LRFN5
Type: protein
Organism: Homo sapiens
Identifier: Q96NI6
Protein name: Leucine-rich repeat and fibronectin type-III domain-containing protein 5

Targets:
- LRFN5 up-regulates Neurite_outgrowth (phenotype) (indirect). PMID 21736948
- LRFN5 up-regulates Synaptic_plasticity (phenotype) (indirect). PMID 27225731, PMID 21736948
- LRFN5 up-regulates the activity of PTPRD by binding. PMID 27225731
- LRFN5 up-regulates the activity of PTPRF by binding. PMID 27225731
- LRFN5 up-regulates the activity of PTPRS by binding. PMID 27225731